mannosyl-oligosaccharide alpha-1,3-glucosidase
KEGG ortholog K05546
Symbol: GANAB
EC: 3.2.1.207

Reactions catalysed
  H2O + G00171 <=> D-Glucose + G00010 (R05980)
  H2O + G00010 <=> D-Glucose + G00011 (R05981)

Pathways
  N-Glycan biosynthesis (map00510)
  Metabolic pathways (map01100)
  Protein processing in endoplasmic reticulum (map04141)

Modules
  N-glycan precursor trimming (M00073)
  N-glycan biosynthesis, high-mannose type (M00074)

Diseases
  Polycystic kidney disease (H00542)

Functional classification
  Enzymes > 3. Hydrolases > 3.2  Glycosylases > 3.2.1  Glycosidases, i.e. enzymes that hydrolyse O- and S-glycosyl compounds > 3.2.1.207  mannosyl-oligosaccharide alpha-1,3-glucosidase

Genes in model organisms
  Homo sapiens (human): GANAB
  Mus musculus (house mouse): Ganab
  Drosophila melanogaster (fruit fly): GCS2alpha
  Caenorhabditis elegans (nematode): aagr-3, aagr-4
  Saccharomyces cerevisiae (budding yeast): ROT2
  Arabidopsis thaliana (thale cress): RSW3
  Rattus norvegicus (rat): Ganab
  Danio rerio (zebrafish): ganaba, ganabb
  Schizosaccharomyces pombe (fission yeast): gls2
  Oryza sativa japonica (Japanese rice): OsJ_09923

References
  Pelletier MF et al. The heterodimeric structure of glucosidase II is required for its activity, solubility, and localization in vivo. Glycobiology 10:815-27 (2000) doi:10.1093/glycob/10.8.815
